Relations of Homo sapiens MTRNR2L12 in Comparative Toxicogenomics Database, through Pathway Commons

MTRNR2L12 is affected by iron dichloride [PMID 35984750].